Reaction: Reduced ferredoxin + 15,16-Dihydrobiliverdin <-> Oxidized ferredoxin + (3Z)-Phycoerythrobilin (SABIO-RK)